MRPL21
Organism: Homo sapiens
Identifier: Q7Z2W9
Protein name: Large ribosomal subunit protein bL21m

Regulation collected from pathway and interaction resources:
1. E2F4 (Transcription factor E2F4) regulates transcription of MRPL21 [HTRIdb; PMID 17531812]
2. TEAD1 (Transcriptional enhancer factor TEF-1) induces transcription of MRPL21 [ExTRI, NTNU.Curated; PMID 23220227]

Intercellular roles and location: intracellular